MNXR150182: R08207

Reaction: H(+) + (7S)-marmesin + O2 + NADPH = acetone + psoralen + NADP(+) + 2 H2O
Mass and charge balanced.
Compounds:
- H(+) (MNXM1; mnx:PROTON), H, charge 1, SMILES [H+]
- (7S)-marmesin (MNXM735083; chebi:6695), C14H14O4, charge 0, SMILES CC(C)(O)[C@@H]1CC2=CC3=C(C=C2O1)OC(=O)C=C3
- O2 (MNXM735438; chebi:15379), O2, charge 0, SMILES O=O
- NADPH (MNXM738702; chebi:57783), C21H26N7O17P3, charge -4, SMILES NC(=O)C1=CN([C@@H]2O[C@H](COP(=O)([O-])OP(=O)([O-])OC[C@H]3O[C@@H](N4C=NC5=C4N=CN=C5N)[C@H](OP(=O)([O-])[O-])[C@@H]3O)[C@@H](O)[C@H]2O)C=CC1
- acetone (MNXM398; chebi:15347), C3H6O, charge 0, SMILES CC(C)=O
- psoralen (MNXM4091; chebi:27616), C11H6O3, charge 0, SMILES O=C1C=CC2=CC3=C(C=C2O1)OC=C3
- NADP(+) (MNXM5; chebi:58349), C21H25N7O17P3, charge -3, SMILES NC(=O)C1=CC=C[N+]([C@@H]2O[C@H](COP(=O)([O-])OP(=O)([O-])OC[C@H]3O[C@@H](N4C=NC5=C4N=CN=C5N)[C@H](OP(=O)([O-])[O-])[C@@H]3O)[C@@H](O)[C@H]2O)=C1
- H2O (WATER; mnx:WATER), H2O, charge 0, SMILES [H]O[H]
EC numbers: 1.14.13.102 (Transferred entry: 1.14.14.141)

The same reaction in each source database:
- ModelSEED rxn11741 (R08207; (+)-marmesin,NADPH:oxygen oxidoreductase; CYP71AJ1; psoralen synthase): NADPH + O2 + H+ + Marmesin = 2 H2O + NADP + Acetone + Ficusin
- ModelSEED rxn24879 ((+)-marmesin,NADPH:oxygen oxidoreductase; CYP71AJ1; RXN-8386.r; psoralen synthase): NADPH + O2 + H+ + Marmesin = 2 H2O + NADP + Acetone + Ficusin
